Teasterone (cpd14527) in ModelSEED biochemistry

formula C28H48O4, charge 0, mass 448.0; SMILES CC(C)[C@H](C)[C@@H](O)[C@H](O)[C@@H](C)[C@H]1CC[C@H]2[C@@H]3CC(=O)[C@H]4C[C@@H](O)CC[C@]4(C)[C@H]3CC[C@]12C; InChIKey SBSXXCCMIWEPEE-GZKYLSGOSA-N

Synonyms: (22R,23R)-3beta,22,23-trihydroxy-5alpha-campestan-6-one; (22R,23R,24S)-3beta,22,23-trihydroxy-5alpha-ergostan-6-one; 6-oxo-campestan-3beta,22R,23R-triol

KEGG C15791; MetaCyc CPD-716; ChEBI 26863

Formed in:
- O2 + AH2 + Cathasterone <=> H2O + A + Teasterone (rxn07275, EC 1.14.-.-)
- O2 + 6-Deoxoteasterone => H2O + Teasterone (rxn07288, EC 1.14.-.-)
- NADP + O2 + H+ + 6-Deoxoteasterone => H2O + NADPH + Teasterone (rxn21918)
- O2 + Cathasterone + Donor-H2 <=> H2O + Teasterone + Acceptor (rxn24250, EC 1.14.-.-)
- 2 O2 + 2 Reduced flavoprotein + 6-Deoxoteasterone <=> 3 H2O + 2 Oxidized flavoprotein + Teasterone (rxn39810)
- O2 + Reduced flavin + 6-hydroxyteasterone <=> 2 H2O + H+ + Flavin + Teasterone (rxn42217)
- O2 + Cathasterone + Reduced flavin <=> H2O + H+ + Flavin + Teasterone (rxn47763)
- O2 + Cathasterone + reduced [NADPH--hemoprotein reductase] <=> H2O + H+ + Teasterone + oxidized [NADPH--hemoprotein reductase] (rxn56791)
- O2 + 6-hydroxytyphasterol + reduced [NADPH--hemoprotein reductase] <=> 2 H2O + H+ + Teasterone + oxidized [NADPH--hemoprotein reductase] (rxn56824)
- 2 O2 + 6-Deoxoteasterone + 2 reduced [NADPH--hemoprotein reductase] <=> 3 H2O + 2 H+ + Teasterone + 2 oxidized [NADPH--hemoprotein reductase] (rxn56841)
- 2 O2 + 6-Deoxoteasterone + 2 Reduced flavin <=> 3 H2O + 2 H+ + 2 Flavin + Teasterone (rxn58770)
Consumed in:
- Teasterone => 2 H+ + 3-Dehydroteasterone (rxn07277, EC 1.14.-.-)
- O2 + Reduced flavoprotein + Teasterone <=> H2O + Oxidized flavoprotein + 7-Oxateasterone (rxn14166, EC 1.14.14.-)
- NADPH + O2 + H+ + Teasterone => H2O + NADP + 7-Oxateasterone (rxn21919, EC 1.14.13.-)
- O2 + Teasterone + Reduced flavin <=> H2O + H+ + Flavin + 7-Oxateasterone (rxn41289)
- Teasterone + Acceptor <=> 3-Dehydroteasterone + Donor-H2 (rxn45726)
- O2 + Teasterone + reduced [NADPH--hemoprotein reductase] <=> H2O + H+ + 7-oxateasterone + oxidized [NADPH--hemoprotein reductase] (rxn56834)
- O2 + Teasterone + Reduced flavin <=> 2 H2O + H+ + Flavin + 3-Dehydroteasterone (rxn58919)